Kinetic measurements of one enzymatic reaction
Homo sapiens: prostaglandin-D synthase (EC 5.3.99.2), APP (P05067), PTGDS (P41222). Source: Lipocalin-type prostaglandin D synthase/beta-trace is a major amyloid beta-chaperone in human cerebrospinal fluid (PMID 17404210).
  forward direction; tissue cerebrospinal fluid
Homo sapiens: prostaglandin-D synthase (EC 5.3.99.2), PTGDS (P41222), APP (P05067). Source: Lipocalin-type prostaglandin D synthase/beta-trace is a major amyloid beta-chaperone in human cerebrospinal fluid (PMID 17404210).
  forward direction; tissue cerebrospinal fluid

Reaction: L-PGDS + Amyloid-beta protein 42 <-> Enzyme-ligand complex (SABIO-RK)